Candidate Homo sapiens genes, from OCR of the figure and alias matching: NFKB1, IKBKB, IKBKG, CHUK

Caption: Details the proposed pathway where PKC-ι acts on IKK α/β to release NF-κB, causing IKK to be degraded and allowing NF-κB to translocate to the nucleus. PKC, protein kinase C: NF-κB, nuclear factor-κB; IκBα, inhibitor of NF-κBα; IKK, IκBα kinase.
Paper: Inhibition of atypical protein kinase C-ι effectively reduces the malignancy of prostate cancer cells by downregulating the NF-κB signaling cascade. André H. Apostolatos, et al. Int J Oncol. 2018 Nov;53(5):1836-1846. PMC6192717, F7
Pathway figure: Details the proposed pathway where PKC-ι acts on IKK A/B to release NFKB, causing IKK to be degraded and allowing NFKB to translocate to the nucleus
